L-methionine (Homo sapiens): relations recorded in Recon X
The pairs below are inferred automatically from reactions and complexes. Any citations are for those, not for the pair itself.

L-methionine is produced from 4-methylthio-2-oxobutanoate [PMID 2543672]; 5-methyltetrahydrofolic acid [PMID 8968736, 9013615]; Apotransferrin [PMID 17466261]; L-glutamate(1-) [PMID 2543672]; L-glutamine; L-homocysteine [PMID 8968736, 9013615, 9281325]; N-acetyl-L-methionine [PMID 9518469, 12459178, 12594532]; Prothrombin [PMID 17466261]; apo-[acyl-carrier protein] [PMID 17466261]; coenzyme A(4-) [PMID 12459178, 12594532]; glycine betaine [PMID 9281325].
L-methionine is used to produce Apotransferrin [PMID 911815, 10049700, 10574970, 11389679, 11557028, 11564694 and 4 more]; N-acetyl-L-methionine [PMID 9518469, 12459178, 12594532]; Prothrombin [PMID 911815, 10049700, 10574970, 11389679, 11557028, 11564694 and 4 more]; S-adenosyl-L-methionine; adenosine 5'-monophosphate [PMID 911815, 1874447, 1998498, 2176490, 2785919, 3170595 and 23 more]; apo-[acyl-carrier protein] [PMID 911815, 10049700, 10574970, 11389679, 11557028, 11564694 and 4 more]; coenzyme A(4-) [PMID 12459178, 12594532]; thioredoxin dithiol [PMID 1874447, 1998498, 2176490, 2785919, 3170595, 10591208 and 8 more].
L-methionine reacts with L-alanine [PMID 911815, 1874447, 1998498, 2176490, 2785919, 3170595 and 23 more]; L-argininium(1+) [PMID 911815, 8602861, 8661012, 10049700, 10395894, 10574970 and 15 more]; L-asparagine [PMID 911815, 1874447, 1998498, 2176490, 2785919, 3170595 and 23 more]; L-aspartate(1-) [PMID 911815, 1874447, 1998498, 2176490, 2785919, 3170595 and 23 more]; L-cysteine [PMID 911815, 1874447, 1998498, 2176490, 2785919, 3170595 and 23 more]; L-glutamate(1-) [PMID 911815, 1874447, 1998498, 2176490, 2785919, 3170595 and 23 more]; L-glutamine [PMID 911815, 1874447, 1998498, 2176490, 2785919, 3170595 and 23 more]; L-histidine [PMID 911815, 1874447, 1998498, 2176490, 2785919, 3170595 and 23 more]; L-isoleucine [PMID 911815, 1874447, 1998498, 2176490, 2785919, 3170595 and 23 more]; L-leucine [PMID 911815, 1874447, 1998498, 2176490, 2785919, 3170595 and 23 more]; L-lysinium(1+) [PMID 911815, 1874447, 1998498, 2176490, 2785919, 3170595 and 23 more]; L-phenylalanine [PMID 911815, 1874447, 1998498, 2176490, 2785919, 3170595 and 23 more]; L-proline [PMID 911815, 1874447, 1998498, 2176490, 2785919, 3170595 and 23 more]; L-serine [PMID 911815, 1874447, 1998498, 2176490, 2785919, 3170595 and 23 more]; L-threonine [PMID 911815, 1874447, 1998498, 2176490, 2785919, 3170595 and 23 more]; L-tryptophan [PMID 911815, 1874447, 1998498, 2176490, 2785919, 3170595 and 23 more]; L-tyrosine [PMID 911815, 1874447, 1998498, 2176490, 2785919, 3170595 and 23 more]; L-valine [PMID 911815, 1874447, 1998498, 2176490, 2785919, 3170595 and 23 more]; acetate [PMID 9518469]; acetyl-CoA(4-) [PMID 12459178, 12594532]; glycine [PMID 911815, 1874447, 1998498, 2176490, 2785919, 3170595 and 23 more].